chaetochromin A biosynthetic gene cluster (FunBGCs FBGC00144)

Organism: Chaetomium olivicolor CBS 102434
Core enzymes: NR-PKS

Genes, in cluster order
- cheM: trans-acting methyltransferase CheM
- cheL: laccase CheL
- cheE: ene-reductase CheE
- cheT: major facilitator superfamily transporter CheT
- cheZ: dehydratase CheZ
- cheP: polyketide synthase CheP

References: PMID 31050129, doi:10.1002/anie.201903759